1-Alkyl-2-arachidonyl-sn-glycero-3-phosphocholine (cpd03097) in ModelSEED biochemistry

formula C28H49NO7PR, charge 0, mass 543.0; SMILES *OC[C@H](COP(=O)([O-])OCC[N+](C)(C)C)OC(=O)CCC/C=C\C/C=C\C/C=C\C/C=C\CCCCC

Synonyms: 1-Organyl-2-arachidonyl-sn-glycero-3-phosphocholine; 1-alkyl-2-(5Z,8Z,11Z,14Z)-eicosatetraenoyl-sn-glycero-3-phosphocholine; 1-alkyl-2-(5Z,8Z,11Z,14Z)-icosatetraenoyl-sn-glycero-3-phosphocholine; 1-alkyl-2-(5Z,8Z,11Z,14Z)-icosatetraenoyl-sn-phosphatidylcholine; 1-alkyl-2-arachidonoyl-sn-phosphatidylcholine; 1-alkyl-2-arachidonyl-sn-glycero-3-phosphocholines; 1-organyl-2-arachidonyl-sn-glycero-3-phosphocholine

KEGG C05208; MetaCyc 1-ALKYL-2-ARACHIDONYL-SN-GLYCERO-3-PCHOL; ChEBI 28894

Formed in:
- Arachidonyl-CoA + 1-Alkyl-sn-glycero-3-phosphocholine <=> CoA + 1-Alkyl-2-arachidonyl-sn-glycero-3-phosphocholine (rxn50709)
Consumed in:
- 1-Alkyl-2-arachidonyl-sn-glycero-3-phosphocholine + 1-Radyl-2-lyso-sn-glycero-3-phosphoethanolamine <=> 1-Alkyl-sn-glycero-3-phosphocholine + 1-Alkyl-2-arachidonyl-sn-glycero-3-phosphoethanolamine (rxn03230, EC 2.3.1.147)
- 1-Alkyl-2-arachidonyl-sn-glycero-3-phosphocholine + 1-Alkyl-sn-glycero-3-phosphoethanolamine <=> 1-Alkyl-2-arachidonyl-sn-glycero-3-phosphoethanolamine + 1-Alkyl-sn-glycero-3-phosphocholines (rxn17458, EC 2.3.1.147)
- 1-Alkyl-2-arachidonyl-sn-glycero-3-phosphocholine + 1-Alkyl-sn-glycero-3-phosphoethanolamine <=> 1-Alkyl-sn-glycero-3-phosphocholine + 1-Alkyl-2-arachidonyl-sn-glycero-3-phosphoethanolamine (rxn48985)